Reaction: H2O + Myristoleoyl-CoA <-> Coenzyme A + Myristoleic acid (SABIO-RK)
MetaNetX Reaction: MNXR127523
Rhea Reaction: 40136

Mus musculus: palmitoyl-CoA hydrolase (EC 3.1.2.2), Acot1 (O55137). Source: The peroxisome proliferator-induced cytosolic type I acyl-CoA thioesterase (CTE-I) is a serine-histidine-aspartic acid alpha /beta hydrolase (PMID 11694534).
  Myristoleoyl-CoA + H2O => Myristoleic acid + Coenzyme A; tissue liver; recombinant; concentration(Myristoleoyl-CoA) 0 to 1e-05 M, Km(Myristoleoyl-CoA) 1.5e-06 M, Vmax 1.242e-05 mol s^-1 g^-1